Pathway: CMP-3-deoxy-D-manno-octulosonate biosynthesis
Organism: Vibrio campbellii (strain ATCC BAA-1116)

Class: Nucleotide-sugar biosynthesis

Sub-pathway: CMP-3-deoxy-D-manno-octulosonate from 3-deoxy-D-manno-octulosonate and CTP
Step 1 of 1: 3-deoxy-manno-octulosonate cytidylyltransferase, gene kdsB (VIBHAR_01538), UniProt A7MV12, EC 2.7.7.38
  3-deoxy-alpha-D-manno-oct-2-ulosonate + CTP = CMP-3-deoxy-beta-D-manno-octulosonate + diphosphate [RHEA:23448]
  Location: Cytoplasm
  Function: Activates KDO (a required 8-carbon sugar) for incorporation into bacterial lipopolysaccharide in Gram-negative bacteria.
  Evidence for the pathway: by sequence model
